MNXR180929: Coproporphyrinogen III oxidase

Reaction: coproporphyrin III + 6 NADPH = 6 NADP(+) + coproporphyrinogen III
Not balanced or not checked.
Compounds:
- coproporphyrin III (MNXM164684; chebi:131725), C36H34N4O8, charge -4, SMILES CC1=C2/C=C3\N=C(/C=C4\N/C(=C\C5=N/C(=C\C(=C1CCC(=O)[O-])N2)C(C)=C5CCC(=O)[O-])C(C)=C4CCC(=O)[O-])C(CCC(=O)[O-])=C3C
- NADPH (MNXM738702; chebi:57783), C21H26N7O17P3, charge -4, SMILES NC(=O)C1=CN([C@@H]2O[C@H](COP(=O)([O-])OP(=O)([O-])OC[C@H]3O[C@@H](N4C=NC5=C4N=CN=C5N)[C@H](OP(=O)([O-])[O-])[C@@H]3O)[C@@H](O)[C@H]2O)C=CC1
- NADP(+) (MNXM5; chebi:58349), C21H25N7O17P3, charge -3, SMILES NC(=O)C1=CC=C[N+]([C@@H]2O[C@H](COP(=O)([O-])OP(=O)([O-])OC[C@H]3O[C@@H](N4C=NC5=C4N=CN=C5N)[C@H](OP(=O)([O-])[O-])[C@@H]3O)[C@@H](O)[C@H]2O)=C1
- coproporphyrinogen III (MNXM735625; chebi:57309), C36H40N4O8, charge -4, SMILES CC1=C2CC3=C(C)C(CCC(=O)[O-])=C(CC4=C(CCC(=O)[O-])C(C)=C(CC5=C(CCC(=O)[O-])C(C)=C(CC(=C1CCC(=O)[O-])N2)N5)N4)N3

The same reaction in each source database:
- BiGG CPP3O (Coproporphyrinogen III oxidase): Coproporphyrin III + 6 Nicotinamide adenine dinucleotide phosphate - reduced = Coproporphyrinogen III + 6 Nicotinamide adenine dinucleotide phosphate
- ModelSEED rxn35387 (coproporphyrinogen III oxidase; R_CPP3O): 6 NADP + CoproporphyrinogenIII = 6 NADPH + Coproporphyrin III
